Acsm1 (MGI:MGI:2152200)
Organism: Mus musculus
Type: Gene Ontology causal activity model

Annotated activities:
- Acsm1 has fatty acid ligase activity [PMID 11470804]
- Acsm1 acts causally upstream of or within fatty acid biosynthetic process [PMID 11470804]
Other statements:
- Acsm1 (located in mitochondrion (part of brain)) [PMID 14651853]
- Acsm1 (located in mitochondrion (part of heart)) [PMID 14651853]
- Acsm1 (located in mitochondrion (part of liver)) [PMID 14651853]
- Acsm1 (located in mitochondrion (part of metanephros)) [PMID 14651853]
- Acsm1 (located in mitochondrion) [PMID 18614015]